Relations of Homo sapiens SPCS2P4 in Comparative Toxicogenomics Database, through Pathway Commons

SPCS2P4 is affected by benzo[a]pyrene [PMID 27901495]; sodium arsenite [PMID 34032870]; thapsigargin [PMID 29453283]; tunicamycin [PMID 29453283].